Curated chemical-gene interactions, Comparative Toxicogenomics Database (part 1 of 5)
Organism: Homo sapiens

The compound results in decreased expression of mRNA:
- ABHD17A, ABLIM1, ACKR3, ACSL3, ACTR3B, ACYP1, ADCY9, ADD3, ADGRG6, ADIPOR2, AGK, AIP, AK2, AKAP9, ALAD, ALDH1A1, ALDH3A2, ALDH4A1, ALDH6A1, ALDH7A1, ALOX5, ANAPC5, ANGPTL7, ANKMY2, ANKRD10, ANKRD2, ANP32A, ANXA4, AP3B1, AP3D1, APLP2, APOLD1, APPL1, APPL2, AQP1, AQR, ARHGEF10, ARHGEF7, ARL6IP1, ARL6IP5, ARPC1A, ASF1B, ASPH, ASPSCR1, ASS1, ASXL1, ATAD2, ATG4B, ATG5, ATP2A2, ATP6V1A, ATXN1, AUTS2, AZIN1, BABAM1, BACE2, BAMBI, BAZ1B, BBLN, BCL2L13, BICD1, BMAL2, BMERB1, BORA, BRD3, BRD3OS, BST1, BST2, BTBD2, BTD, BTN3A1, BTN3A3, BUD23, C1orf115, C1R, C2CD2, C5, CA8, CADM4, CALHM2, CALR, CALU, CAND1, CAPN7, CAPRIN2, CARS2, CAST, CAV2, CBFB, CBS, CCDC25, CCN3, CCNE2, CCNG2, CD320, CD46, CD9, CD99, CDC16, CDC25B, CDC5L, CDCA3, CDK2, CDKN2C, CELF2, CELSR2, CENPM, CEP192, CEP57, CFB, CFI, CHAF1A, CHMP2A, CHRDL1, CLIC3, CLN3, CLSTN1, CNNM3, CNOT8, COG5, COL1A2, COL3A1, COL4A1, COL4A2, COL5A1, COL5A2, COL8A2, COPA, COPE, COPS6, COPS8, CPQ, CRAT, MED26, CRYAB, CSNK1D, CTDSPL, CUL4A, CXADR, CYB561, CYBC1, DAZAP2, DBI, DCAF7, DDR1, DDX11, DENND3, DHPS, DHX9, DIMT1 (PMID 15336504)
- DIP2C, DLG3, DNAJB1, DNAJB4, DNASE2, DNM2, DOCK2, DPY19L1, DSC3, DTX2P1-UPK3BP1-PMS2P11, DUT, DYNLRB1, ECHDC2, ECI1, ECSIT, EDIL3, EFEMP1, EFHD1, ELAVL1, ELF1, ELOB, EML4, EPB41L2, EPHB4, ERBB2, ERP29, ETFB, EXOC7, EZH2, FAM111A, FANCI, FARP1, FBLN1, FDPS, FH, FHL1, FIBP, FIS1, FKBP8, FYCO1, FZR1, GADD45B, GALNS, GANAB, GATD3, GCHFR, GFRA1, GINS2, GJA1, GLG1, GLYR1, GMPR2, GNA11, GNB5, GNS, GPER1, GPNMB, GPR107, GPR161, GPSM2, GSTA4, GSTK1, GSTM2, GSTM4, GTF2F1, GTF2I, GTF2IRD1, GTF3A, GULP1, GUSB, GYG2, H1-10, H2AX, H2AZ2, HACL2, HADH, HAUS7, HBP1, HEG1, HEPH, HLA-B, HLA-E, HNRNPA3, HNRNPDL, HOOK2, HP1BP3, HSBP1, HSD17B11, HSPB1, HSPB2, HSPH1, HTRA1, ICMT, IER2, IFI27, IFI35, IFIH1, IFIT1, IFITM1, IFITM2, IFT122, IGFBP2, IGFBP3, IGFBP6, IL15, ILF3, IMPA2, ING1, ING3, INPP5B, INSIG1, IPO9, ITGA7, ITM2B, JPT2, JUP, KANK1, KANK2, KCNB2, KDELR3, KIF15, KIFC1, KLHDC3, KMT5B, KNTC1, LAMA5, LAMB1, LHX2, LIG1, LIPA, LMNB1, LMNB2, LPCAT1, LPCAT3, LPIN2, LPL, LRRC1, LRRC17, LSM4, MAB21L1, MAB21L2, MACROH2A1, MAL, MAN2A2, MANSC1, MAP3K6, MAP3K7, MAP4, MAPK14, MARCHF2 (PMID 15336504)
- MATN2, MBD3, MBNL2, MBTPS1, MCAM, MCM2, MCM3, MCM5, MCM6, MCM7, MCRS1, MECP2, MED16, MED21, MEGF9, MEST, MET, MFSD6, MGST3, MIR16-2, MITF, MKKS, MKNK2, MKRN1, MOB1A, MOXD1, MPG, MPHOSPH8, MPHOSPH9, MRPL34, MRPL48, MRPS14, MSH6, MSLN, MUC1, MX1, MYDGF, MYO5C, N4BP1, N4BP2L2, NAP1L1, NAXD, NCAM1, NCAPD2, NCAPG2, NDRG3, NDRG4, NDUFA7, NDUFB2, NDUFB7, NDUFS7, NELFCD, NFATC2IP, NFYB, NISCH, NKTR, NMT1, NNT, NONO, NPHP4, NQO2, NR1H4, NSD2, NTRK2, NUCB1, NUDT21, NUP188, NUP205, NUSAP1, OAS1, OAS3, OAZ1, OBSL1, OCEL1, OGFOD3, OGT, OPN3, OS9, OSBPL1A, OSER1, OSR2, P4HA1, P4HTM, PAFAH1B1, PAM, PAN2, PAPSS1, PARD3, PASK, PAX6, PAXIP1, PBX1, PBX3, PCDH9, PCID2, PCMTD2, PCOLCE, PCYOX1, PCYOX1L, PDAP1, PDCD4, PDLIM3, PDXK, PDZD2, PEG10, PGLS, PHF2, PHKB, PI4KA, PIAS1, PIGN, PIK3R1, PIK3R3, PILRB, PKP4, PLAA, PLBD1, PLCE1, PLIN3, PLSCR4, PLXNB2, PMS2P1, PMS2P2, PMS2P3, PNPLA6, POGLUT2, POLR2E, POLR2J, PON2, POT1, PPIP5K1, PPL, PPP1CB, PPP1R3C, PPP1R7, PRDX2, PREPL, PRKAR1A, PRKCA, PROS1, PRUNE1, PRUNE2, PSIP1, PSMD11, PSRC1, PTK2, PUM2, PXMP2, R3HDM2, RAB4A (PMID 15336504)
- RAB8A, RABEP2, RABGAP1, RABGAP1L, RAD23A, RAP2A, RASGRF1, RASGRP3, RBBP8, RBM12, RCN3, RECQL, REEP5, RER1, RFC3, RFXANK, RHEB, RHOD, RMND5B, RNF13, RNFT2, RRM1, RSAD2, RTN3, S100A4, S100PBP, SAP18, SAP30, SATB1, SCARB2, SCD, SCP2, SDC2, SECTM1, SEL1L3, SEPHS1, SEPTIN2, SERPINB1, SETD2, SETDB1, SGCE, SH2D4A, SH3GLB1, SHMT1, SKP2, SLC1A1, SLC1A4, SLC37A4, SLC67A1, SLC9D1, SMARCA2, SMARCC1, SMARCC2, SMC4, SMIM7, SNAP23, SNN, SNX1, SNX4, SOBP, SPARC, SPTAN1, SPTBN1, SPTLC1, SPTSSA, SRPK2, SRPRA, SRRT, SRSF3, SS18L1, SSX2IP, ST7, STAG1, STAT1, STK24, STMN1, STX7, SUGP2, SYT1, TAPBPL, TASOR, TBC1D22A, TCAF1, TCF4, TCFL5, TEAD4, TENM4, TFCP2, TFDP1, TGOLN2, THEM6, THOC6, TIA1, TKFC, TLE4, TLE5, TM7SF2, TM9SF2, TMEM106C, TMEM248, TMEM80, TMSB15A, TMT1A, TMX4, TNFSF10, TNNC1, TNPO2, TOP6BL, TPD52L1, TPGS2, TRAK1, TRAM1, TRIB2, TRIOBP, TRIP6, TRRAP, TSPAN3, TTC3, TUBB2B, TUBGCP3, TULP3, TUSC3, TXNIP, UBA7, UBE3C, UBL5, UBXN7, UPF3A, USP21, VAMP1, VCAN, VGLL4, WBP11, WEE1, XIST, YIPF2, YPEL1, ZBTB5, ZDHHC4, ZFYVE16, ZNF227, ZNF395, ZNHIT1 (PMID 15336504)
- ACTB, ADORA1, AMPH, APP, ARHGDIA, ATR, BAD, BAK1, BAX, BCL2L1, BMP1, BMP4, BNIP3, BRAF, CAPN2, CAPNS1, CASK, CCNK, CD47, CDC25C, CDH11, CDH3, CDK10, CDKN1C, CDKN2B, COMT, CPE, CREB1, CTNNA1, CTSL, CTTN, CUX1, DAPK1, DFFB, DNPH1, DST, DYNLL1, E2F1, EFNA4, ERBB4, ERCC5, ETS1, ETS2, ETV3, EZR, FASTK, FMO1, FOS, GAK, GNAS, GPX2, HBEGF, HDAC1, HGFAC, HLA-C, HMGA1, HSPA13, HSPA2, ID1, IER3, IGF1R, IL3, IL6ST, IL9, ITGA5, ITGA6, ITGAL, ITGB4, ITGB5, ITGB6, ITSN1, JUND, LCAT, LYN, MAP2K5, MARK3, MCM4, MLH1, MMP11, MYLK, NF2, NFATC1, NFIX, NFKB1, NME2, NR2F6, PIK3R2, POLD1, PPP1CA, PPP1R8, PPP3CA, PTMA, QSOX1, RAB7A, RARB, RB1, RBL2, REL, RNH1, RPA1, RPL13A, RPS19, RXRB, SELENBP1, SF1, SLC7A5, SMAD1, SP2, SPINT2, SRF, STAT6, TADA3, TCEA1, TCF3, TERF1, TNFRSF1A, TP53, TPP1, TSG101, TSPAN31, TUBA1B, VCAM1, YBX3, YWHAH, ZNF91, ZYX (PMID 12419474)
- ADCY3, AURKB, CCNA2, CENPA, CHEK1, FEN1, FOXM1, H4C3, LBR, PLK1, POLE2, SST, TK1, TMPO, TUBA1A, UBE2C, UNG (PMID 12414654)
- AKT2, BHMT, CHDH, H3-4, HMOX2, KMT2D, MAFB, MTR, PRKCE, PRKCQ, SMAD9, TET1, TP53BP1, TP73 (PMID 27509014)
- AJUBA, AMOTL2, CCL2, CCN2, COG8, DNAAF2, FJX1, GEMIN4, MB21D2, RIOX1, RPUSD2, TMEM177, UMPS (PMID 20847119)
- BDH1, CLASP1, CXXC5, DVL3, FAM171A1, FZD1, GAS2L1, SUMO3, UPB1 (PMID 29432895)
- ABCC2, FOLR1, SLC46A1 (PMID 22956110)
- HMOX1, NFE2L2, NQO1 (PMID 30273691)
- ADAT1, CDC37L1 (PMID 15963989)
- CAT, DUSP6 (PMID 17003459)
- MGP, STAT5A (PMID 12766906)
- ABCB11 (PMID 34767876)
- ATF3 (PMID 20196124)
- HSD11B1 (PMID 29935159)

The compound results in increased expression of mRNA:
- ABCA1, ACO1, ACTG2, ACTN1, ACTR3, ADAM19, ADD2, ADM, ADORA2B, AGO2, AHSA1, AKR1C1, ALDH1A3, ALDH2, AMIGO2, AMPD3, ANKRD6, ANPEP, AOX1, APOE, ARF6, ATP13A3, ATP2B1, ATP6V1C1, ATXN3, BDNF, BEX1, BEX4, BTF3, C11orf68, CADM1, CALM1, CAMK2N1, CCDC86, CCDC93, CCNJ, CD24, CD55, CD68, CD82, CDC27, CDC42, CDC42EP2, CDC42EP3, CDC42SE1, CDCP1, CEBPB, CEP170, CEP170B, CEP43, CHORDC1, CHST2, COL13A1, COL6A1, COL6A2, COL7A1, COPB1, CPE, CPM, CPNE1, CRISPLD2, CSPG4, CTSB, CTSL, CXCL1, CXCL2, CXCL3, CXCL8, CYB5R2, CYRIA, DARS1, DDB2, DDX21, DDX43, DDX52, DDX56, DLGAP4, DNMBP, DOCK4, DPP4, DPYSL3, DUSP10, DUSP5, DUSP6, EFS, EIF2B4, EIF3M, EIF5, EIF5B, EML1, ENG, EPHB2, ESM1, ESS2, ETF1, ETS2, ETV5, FERMT2, FHL2, FHOD3, FKBP1A, FLNB, FOSL1, FOXD1, FUBP1, FXYD5, G0S2, GALNT1, GALNT6, GATA6, GCNT1, GFER, GFPT2, GLIPR1, GLRX3, GPR4, GPRC5B, GPSM3, GRB2, GREM1, GRPEL1, GSK3B, GSPT1, H2BC12, H2BC5, HAS2, HEATR1, HES1, HK1, HLA-DPA1, HLA-DPB1, HMGA1, HPS1, HS3ST3A1, HSP90AA1, HSPA4, HSPD1, HTATIP2, ICAM1, IER3, IGFBP4, IL11, IL1B, IL4R, IL6, INHBA, IPO4, ISG20, ITCH, ITGA4 (PMID 15336504)
- JMJD6, KDSR, KHNYN, KIF5C, KIFBP, KLF9, KPNB1, KTN1, LAMB3, LAMC2, LAPTM5, LGALS8, LIFR, LIMCH1, LIMS1, LPP, LTBP2, LYPD1, MAFF, MAMLD1, MAP1LC3B, MAP2K3, MAP3K5, MGLL, MME, MOK, MOSPD1, MPPE1, MRPL2, MSN, MT1M, MTG1, MYO10, MYO5A, NAA15, NAV3, NCOR2, NEDD4L, NFKBIA, NFKBIE, NIP7, NKX3-1, NMRK1, NOC4L, NPC1, NPPB, NRBF2, NSMAF, NUDT11, NUDT21, NUP37, OLA1, PAPOLA, PAPSS2, PBX2, PCOLCE2, PDE4DIP, PDGFA, PDHX, PDLIM4, PDLIM7, PDP1, PFDN6, PHLDA1, PHLDA2, PID1, PLA2G4A, PLA2G7, PLAGL1, PLAUR, PLEK2, PLXNA2, PNP, POPDC3, PPARD, PPP1R15A, PPRC1, PRKCH, PRMT3, PRNP, PSD3, PSMA6, PTBP2, PTEN, PTGES, PTP4A1, PTP4A2, PTPRR, PTRH2, PVR, PYGL, RAB22A, RAB27A, RAB29, RALA, RAP1GDS1, RAPGEF2, RDH14, REEP5, RELB, RGS2, RIPK2, RND3, RORA, RPL5, RPS27L, RRAD, RRAGD, S100A3, SAMD4A, SAR1A, SAR1B, SAT1, SCG5, SCML1, SEC14L1, SERPINB2, SERPINB8, SERPINE1, SERPINE2, SETD3, SH2B3, SIK1, SIPA1L1, SLC11A2, SLC16A2, SLC19A2, SLC25A16, SLC35F2, SLC35G2, SLC39A14, SMAD7, SMNDC1, SMOX, SMTN, SNAI2, SOAT1, SOCS6, SOD2, SORD, SOX9, SPATA20, SPHK1, SPRED2, SPTLC2, SQLE, SRGN, SRPX, SRRD, STC1 (PMID 15336504)
- STC2, STK10, SUSD6, SYNJ2, TEX10, TFPI2, TFRC, TGFA, TGFB1, TGFB1I1, TGM2, THBD, TIAL1, TIE1, TIMM9, TIMP3, TIPARP, TLE3, TM9SF3, TMEM132A, TMEM158, TMEM177, TNC, TNFAIP3, TNNT1, TNPO1, TP53I3, TPM2, TPST2, TRIAP1, TRIB1, TRIO, TRPV2, TSPAN14, TSPAN5, UBE2E1, UBE2K, UBXN7, UCK2, UPP1, USP9X, UTP14A, UTP25, VDAC2, VEGFA, VEGFC, WDR1, WDR26, WDR43, WDR77, WIPI1, XPNPEP1, ZC3H12A, ZMIZ1, ZNF593, ZPR1 (PMID 15336504)
- AKR1C2, AREG, ATF3, BTG2, CCN1, CDKN1A, CYP1B1, DDIT3, DDX42, DKK1, EDN1, EGR1, FAS, FDXR, FGG, FTL, GCLM, GDF15, GLRX, GRIN2C, HMGCR, HMOX1, HSPA1A, HSPA1B, HSPA6, IGFBP5, INHBB, JUN, LDLR, LIF, LRP6, MAFG, ME1, MIA2, MT1G, MT1H, MT1X, MT2A, NQO1, NR4A1, OSGIN1, PGGT1B, PLA2R1, PPM1D, PPP2CB, PSMD12, S100P, SERPINB5, SLAMF1, SLC7A11, TOM1, TXNRD1 (PMID 12414654)
- ADAM9, ANGPTL2, ANKRD37, BZW1, CDKN1C, CRYAB, CTNNB1, CXCR4, DEPP1, DLG1, ERBIN, MIMS1, GEM, HILPDA, HNRNPDL, HSPA1L, ID2, ITGAV, KLF2, LITAF, MXD1, NDRG1, RANBP2, REEP3, RICTOR, SLC2A14, SLC2A3, SLTM, ST3GAL1, VASN, ZC3H11A, ZFP36, ZNF117, ZNF681 (PMID 20847119)
- AMD1, CDKN3, CYGB, EME1, FOS, MAFK, MAPK14, MDM2, MYC, NFE2L2, NUP58, PIDD1, RYBP, SMAD3, SMAD5, TRAF4 (PMID 27509014)
- AKR1B10, ASF1A, BIK, FBXO30, GCLC, GCNT3, GPAT3, GSR, PTGR1, RAP1GAP, RRAS2, SQSTM1, SRXN1 (PMID 23410634)
- AURKB, DLX2, FAM110B, RRN3, RSL1D1, RTN4R, SLC4A11, THBS1, XPNPEP3 (PMID 29432895)
- CAV1, CLU, FN1, IGFBP3, LOXL2, SPARC (PMID 15963989)
- HSPA5, ITGA2, SERPINH1, TM4SF1 (PMID 12766906)
- SOD1, TXNL1 (PMID 31627909)
- CUL3 (PMID 38272317)
- GPX2 (PMID 10806356)
- NEAT1 (PMID 31311324)
- PTGS2 (PMID 16417216)
- TNF (PMID 29111459)
- VCAM1 (PMID 28063877)

The compound affects the expression of mRNA:
- ADAM9, AKAP12, ALDH1A1, ANKRA2, APOA5, ARG2, ARID3A, BAMBI, BUB1, C17orf100, C6orf62, C8orf76, CAPN2, CAVIN2, CCN2, CCNA2, CD9, CDC42EP4, CEBPA, CHKA, CHST15, CXCL8, CYB5D2, CYP24A1, DDIT4, DGAT2, DLGAP5, DUSP1, DUSP9, EDN1, EGR1, EMILIN1, F2RL1, GADD45B, GDPD5, GNAI1, HAMP, HDAC11, HES6, HOXD1, HSD11B2, IL11, ITPR3, KAT2A, KCTD21, KDM3A, KIF15, KIF23, KISS1R, KLF10, LGR5, LMBR1, LOX, LRP1, MCM3, MCM5, MIXL1, MTARC1, MYLK, NDC80, NECAP1, NFKBIA, NKD1, NMD3, NR0B2, NR1H4, NR3C1, NUDT6, OSGIN1, PALLD, PAWR, PHLDA2, PLEKHO1, PLK3, PMAIP1, POLD4, PPP1R3C, PPP3CC, RANBP9, RCOR3, REEP4, RGS3, RICTOR, RPGR, RPL27A, RRM1, SAPCD2, SEC24B, SGK2, SH2D5, SIAH1, SKA3, SLC17A2, SLC22A3, SLC27A2, SLC44A4, SLC6A14, SMC4, SMIM19, SPAG5, SPDL1, SPRY4, SQOR, SUOX, TBL1XR1, TEAD4, TENT2, TGFB1I1, THAP1, TSC22D2, VSNL1, ZNF114, ZNF217, ZYX (PMID 23410634)

The compound results in increased expression of protein:
- GAPDH, HSPB1, PRDX1, PRDX2, PRDX6 (PMID 11295360)
- APAF1, BAD, BAX (PMID 17419000)
- CXCL8, HMGB1, IL1B (PMID 28063877)
- DDIT3, ETFA, NFKB1 (PMID 24394546)
- CDKN1A, TP53 (PMID 12782109)
- HMOX1, IL11 (PMID 17295091)
- VEGFA, VEGFC (PMID 17200665)
- AIFM1 (PMID 25522270)
- CASP3 (PMID 20847119)
- CUL3 (PMID 38272317)
- KEAP1 (PMID 27050144)
- NOX4 (PMID 29111459)
- TGFB1 (PMID 15147944)

The compound results in increased methylation of gene:
- AKT2, BHMT, CBS, FOS, H3-4, HMOX2, LIF, MAFB, MAFG, MAFK, MAPK14, NUP58, PIDD1, PRKCQ, RYBP, SMAD3, TP73, TRAF4 (PMID 27509014)
- ETFB, LIG1, MARCHF2, ZMYND19 (PMID 29432895)

The compound results in decreased expression of protein:
- CAT, NFE2L2, PRDX1 (PMID 20100471)
- MSRA, MSRB2, NONO (PMID 38272317)
- ASS1, GSTM2 (PMID 24394546)
- BCL2L1, CASP3 (PMID 26102008)
- HMOX1, SOD2 (PMID 27050144)
- TUBA1B, VIM (PMID 15050405)
- ALAS1 (PMID 21659532)
- BCL2 (PMID 12782109)
- GJA1 (PMID 18235030)
- NQO1 (PMID 28025122)
- PARP1 (PMID 28733231)
- PPARGC1A (PMID 25522270)
- SIRT1 (PMID 18552516)
- UBA7 (PMID 25649257)

The compound results in decreased methylation of intron:
- CLASP1, DNAJB7, GALNT3, LAIR1, LNX2, LRRC23, PALB2, RAB5C, SFPQ, SKP2, SLC13A3, TBL1XR1 (PMID 29432895)

The compound results in decreased methylation of gene:
- CMTM1, DCTN5, INTS7, JMJD6, MAS1, XPNPEP3 (PMID 29432895)
- GSR, KMT2D, SMAD5, SMAD9, SRXN1, TP53BP1 (PMID 27509014)

The compound results in increased phosphorylation of protein:
- CREB1, MAP2K3, MAP2K4, MAP2K6, RPS6KA1 (PMID 17003459)
- MAPK8, MAPK9 (PMID 28063877)
- H2AX (PMID 33207735)

The compound results in decreased phosphorylation of protein:
- AKT1, GSK3B, JAK2, STAT3 (PMID 29128606)
- MAPK1, MAPK3 (PMID 17003459)

The compound results in increased activity of protein:
- CAT, G6PD, GSR (PMID 15336504)
- CASP3 (PMID 12406338)
- PPARG (PMID 16417216)
- SOD1 (PMID 15849717)

The compound affects the localization of protein:
- BAX, CYCS (PMID 18552516)
- NCF1 (PMID 29111459)
- NFE2L2 (PMID 27511913)
- PAFAH2 (PMID 12406338)

The compound results in decreased activity of protein:
- CAT, G6PD (PMID 12628296)
- CDK2 (PMID 12766906)
- IDH2 (PMID 25522270)
- TSHB (PMID 14751029)

The compound results in increased secretion of protein:
- IL1B, TNF (PMID 29111459)
- VEGFA, VEGFC (PMID 17200665)
- CXCL8 (PMID 17129690)

The compound results in increased cleavage of protein:
- CASP7, PARP1 (PMID 27050144)
- CASP3 (PMID 27511913)
- CASP9 (PMID 17003459)

The compound results in increased degradation of protein:
- EPB42, SLC4A1 (PMID 15040847)

The compound results in decreased expression of protein modified form:
- MAPK1, MAPK3 (PMID 20100471)

The compound results in increased oxidation of protein:
- TSHB (PMID 14751029)
- TXN2 (PMID 16797630)

The compound affects the localization of protein mutant form:
- ATXN1 (PMID 12893416)

The compound results in increased expression of protein modified form:
- CASP3 (PMID 28063877)

The compound results in increased methylation of intron:
- GALNT3 (PMID 29432895)

The compound results in decreased secretion of protein:
- LCN2 (PMID 27888128)

The compound results in increased methylation of promoter:
- LRRC27 (PMID 29432895)

The compound results in increased expression of mRNA alternative form:
- NEAT1 (PMID 31311324)

The compound results in increased glutathionylation of protein:
- TP53 (PMID 17555331)

The compound results in increased methylation of exon:
- XCR1 (PMID 29432895)

Interactions in context:
- Pioglitazone inhibits the reaction [the compound results in increased expression of ADAM9 mRNA] (PMID 20847119)
- [Rosiglitazone co-treated with the compound] results in increased expression of ADAM9 mRNA (PMID 20847119)
- Rosiglitazone inhibits the reaction [the compound results in increased expression of ADAM9 mRNA] (PMID 20847119)
- Troglitazone inhibits the reaction [the compound results in increased expression of ADAM9 mRNA] (PMID 20847119)
- [Pioglitazone co-treated with the compound] results in increased expression of ADM mRNA (PMID 20847119)
- [Rosiglitazone co-treated with the compound] results in increased expression of ADM mRNA (PMID 20847119)
- Rosiglitazone inhibits the reaction [the compound results in increased expression of ADM mRNA] (PMID 20847119)
- [Troglitazone co-treated with the compound] results in increased expression of ADM mRNA (PMID 20847119)
- Troglitazone inhibits the reaction [the compound results in increased expression of ADM mRNA] (PMID 20847119)
- Resveratrol inhibits the reaction [the compound results in increased expression of AIFM1 protein] (PMID 25522270)
- [Pioglitazone co-treated with the compound] results in decreased expression of AJUBA mRNA (PMID 20847119)
- [Rosiglitazone co-treated with the compound] results in decreased expression of AJUBA mRNA (PMID 20847119)
- [Troglitazone co-treated with the compound] results in decreased expression of AJUBA mRNA (PMID 20847119)
- Troglitazone inhibits the reaction [the compound results in decreased expression of AJUBA mRNA] (PMID 20847119)
- 3,4-dihydroxyphenyllactic acid inhibits the reaction [the compound results in decreased phosphorylation of AKT1 protein] (PMID 29128606)
- [Deferoxamine co-treated with the compound] results in increased expression of AKT1 mRNA (PMID 35690295)
- MIR184 mRNA inhibits the reaction [[Deferoxamine co-treated with the compound] results in increased expression of AKT1 mRNA] (PMID 35690295)
- [Pioglitazone co-treated with the compound] results in decreased expression of AMOTL2 mRNA (PMID 20847119)
- [Rosiglitazone co-treated with the compound] results in decreased expression of AMOTL2 mRNA (PMID 20847119)
- the compound promotes the reaction [PPARG protein binds to AMOTL2 promoter] (PMID 20847119)
- [Troglitazone co-treated with the compound] results in decreased expression of AMOTL2 mRNA (PMID 20847119)
- Troglitazone inhibits the reaction [the compound promotes the reaction [PPARG protein binds to AMOTL2 promoter]] (PMID 20847119)
- Troglitazone inhibits the reaction [the compound results in decreased expression of AMOTL2 mRNA] (PMID 20847119)
- [Pioglitazone co-treated with the compound] results in increased expression of ANGPTL2 mRNA (PMID 20847119)
- Pioglitazone inhibits the reaction [the compound results in increased expression of ANGPTL2 mRNA] (PMID 20847119)
- [Rosiglitazone co-treated with the compound] results in increased expression of ANGPTL2 mRNA (PMID 20847119)
- Troglitazone inhibits the reaction [the compound results in increased expression of ANGPTL2 mRNA] (PMID 20847119)
- [Pioglitazone co-treated with the compound] results in increased expression of ANKRD37 mRNA (PMID 20847119)
- Pioglitazone inhibits the reaction [the compound results in increased expression of ANKRD37 mRNA] (PMID 20847119)
- [Rosiglitazone co-treated with the compound] results in increased expression of ANKRD37 mRNA (PMID 20847119)
- Rosiglitazone inhibits the reaction [the compound results in increased expression of ANKRD37 mRNA] (PMID 20847119)
- [Troglitazone co-treated with the compound] results in increased expression of ANKRD37 mRNA (PMID 20847119)
- Troglitazone inhibits the reaction [the compound results in increased expression of ANKRD37 mRNA] (PMID 20847119)
- Antineoplastic Agents, Immunological inhibits the reaction [[Deferoxamine co-treated with the compound] results in increased expression of APAF1 mRNA] (PMID 35690295)
- [Deferoxamine co-treated with the compound] results in increased expression of APAF1 mRNA (PMID 35690295)
- MIR184 mRNA inhibits the reaction [[Deferoxamine co-treated with the compound] results in increased expression of APAF1 mRNA] (PMID 35690295)
- [Deferoxamine co-treated with the compound] results in increased expression of ARNT mRNA (PMID 35690295)
- MIR184 mRNA inhibits the reaction [[Deferoxamine co-treated with the compound] results in increased expression of ARNT mRNA] (PMID 35690295)
- [Pioglitazone co-treated with the compound] results in increased expression of ATF3 mRNA (PMID 20847119)
- [Rosiglitazone co-treated with the compound] results in increased expression of ATF3 mRNA (PMID 20847119)
- Rosiglitazone inhibits the reaction [the compound results in increased expression of ATF3 mRNA] (PMID 20847119)
- [Troglitazone co-treated with the compound] results in increased expression of ATF3 mRNA (PMID 20847119)
- Troglitazone inhibits the reaction [the compound results in increased expression of ATF3 mRNA] (PMID 20847119)
- Acetylcysteine inhibits the reaction [the compound affects the localization of ATXN1 protein mutant form] (PMID 12893416)
- Buthionine Sulfoximine promotes the reaction [the compound affects the localization of ATXN1 protein mutant form] (PMID 12893416)
- 1-(3,4-dihydroxyphenyl)-3-(2-methoxyphenyl)prop-2-en-1-one inhibits the reaction [the compound results in increased expression of BAX protein] (PMID 28063877, 29111459)
- Antineoplastic Agents, Immunological inhibits the reaction [[Deferoxamine co-treated with the compound] results in increased expression of BAX mRNA] (PMID 35690295)
- [Deferoxamine co-treated with the compound] results in increased expression of BAX mRNA (PMID 35690295)
- hyperoside inhibits the reaction [the compound affects the localization of BAX protein] (PMID 18552516)
- LY96 protein affects the reaction [the compound results in increased expression of BAX protein] (PMID 29111459)
- LY96 protein promotes the reaction [the compound results in increased expression of BAX protein] (PMID 28063877)
- MIR184 mRNA inhibits the reaction [[Deferoxamine co-treated with the compound] results in increased expression of BAX mRNA] (PMID 35690295)
- Peptides inhibits the reaction [the compound results in increased expression of BAX protein] (PMID 23994092)
- 1-(3,4-dihydroxyphenyl)-3-(2-methoxyphenyl)prop-2-en-1-one inhibits the reaction [the compound results in decreased expression of BCL2 protein] (PMID 29111459)
- 3,4-dihydroxyphenyllactic acid inhibits the reaction [the compound results in decreased expression of BCL2 protein] (PMID 29128606)
- [Deferoxamine co-treated with the compound] results in decreased expression of BCL2 mRNA (PMID 35690295)
- Genistein inhibits the reaction [the compound results in decreased expression of BCL2 protein] (PMID 15288519)
- LY96 protein affects the reaction [the compound results in decreased expression of BCL2 protein] (PMID 29111459)
- MIR184 mRNA inhibits the reaction [[Deferoxamine co-treated with the compound] results in decreased expression of BCL2 mRNA] (PMID 35690295)
- Peptides inhibits the reaction [the compound results in decreased expression of BCL2 protein] (PMID 23994092)
- Plant Extracts inhibits the reaction [the compound results in decreased expression of BCL2 protein] (PMID 27050144)
- Quercetin inhibits the reaction [the compound results in decreased expression of BCL2 protein] (PMID 27050144)
- Plant Extracts inhibits the reaction [the compound results in decreased expression of BCL2L1 protein] (PMID 27050144)
- puag-haad inhibits the reaction [the compound results in decreased expression of BCL2L1 protein] (PMID 26102008)
- Quercetin inhibits the reaction [the compound results in decreased expression of BCL2L1 protein] (PMID 27050144)
- [Pioglitazone co-treated with the compound] results in increased expression of BZW1 mRNA (PMID 20847119)
- Pioglitazone inhibits the reaction [the compound results in increased expression of BZW1 mRNA] (PMID 20847119)
- [Rosiglitazone co-treated with the compound] results in increased expression of BZW1 mRNA (PMID 20847119)
- Rosiglitazone inhibits the reaction [the compound results in increased expression of BZW1 mRNA] (PMID 20847119)
- Troglitazone inhibits the reaction [the compound results in increased expression of BZW1 mRNA] (PMID 20847119)
- CAPN1 protein results in increased susceptibility to the compound (PMID 12842444)
- 1-(3,4-dihydroxyphenyl)-3-(2-methoxyphenyl)prop-2-en-1-one inhibits the reaction [the compound results in increased expression of CASP3 protein modified form] (PMID 28063877)
- 2-(4-morpholinyl)-8-phenyl-4H-1-benzopyran-4-one inhibits the reaction [rutecarpine inhibits the reaction [the compound results in increased activity of CASP3 protein]] (PMID 28025122)
- acetyl-aspartyl-glutamyl-valyl-aspartal inhibits the reaction [the compound results in increased activity of CASP3 protein] (PMID 17419000)
- Antineoplastic Agents, Immunological inhibits the reaction [[Deferoxamine co-treated with the compound] results in increased expression of CASP3 mRNA] (PMID 35690295)
- [Deferoxamine co-treated with the compound] results in increased expression of CASP3 mRNA (PMID 35690295)
- Drugs, Chinese Herbal inhibits the reaction [the compound results in decreased expression of CASP3 protein] (PMID 28733231)
- GPX4 protein inhibits the reaction [the compound results in increased activity of CASP3 protein] (PMID 15496407)
- KN 93 inhibits the reaction [rutecarpine inhibits the reaction [the compound results in increased activity of CASP3 protein]] (PMID 28025122)
- LY96 protein promotes the reaction [the compound results in increased expression of CASP3 protein modified form] (PMID 28063877)
- MCL1 protein inhibits the reaction [the compound results in increased activity of CASP3 protein] (PMID 15611089)
- MIR184 mRNA inhibits the reaction [[Deferoxamine co-treated with the compound] results in increased expression of CASP3 mRNA] (PMID 35690295)
- N-(3-methoxyphenyl)-4-chlorocinnamanilide inhibits the reaction [rutecarpine inhibits the reaction [the compound results in increased activity of CASP3 protein]] (PMID 28025122)
- nectandrin-B inhibits the reaction [the compound results in increased cleavage of CASP3 protein] (PMID 27511913)
- PAFAH2 protein inhibits the reaction [the compound results in increased activity of CASP3 protein] (PMID 12406338)
- puag-haad inhibits the reaction [the compound results in decreased expression of CASP3 protein] (PMID 26102008)
- rutecarpine inhibits the reaction [the compound results in increased activity of CASP3 protein] (PMID 28025122)
- zinc protoporphyrin inhibits the reaction [rutecarpine inhibits the reaction [the compound results in increased activity of CASP3 protein]] (PMID 28025122)
- Plant Extracts inhibits the reaction [the compound results in increased cleavage of CASP7 protein] (PMID 27050144)
- Quercetin inhibits the reaction [the compound results in increased cleavage of CASP7 protein] (PMID 27050144)
- Antineoplastic Agents, Immunological inhibits the reaction [[Deferoxamine co-treated with the compound] results in increased expression of CASP8 mRNA] (PMID 35690295)
- [Deferoxamine co-treated with the compound] results in increased expression of CASP8 mRNA (PMID 35690295)
- MIR184 mRNA inhibits the reaction [[Deferoxamine co-treated with the compound] results in increased expression of CASP8 mRNA] (PMID 35690295)
- Plant Extracts inhibits the reaction [the compound results in increased cleavage of CASP9 protein] (PMID 27050144)
- Quercetin inhibits the reaction [the compound results in increased cleavage of CASP9 protein] (PMID 27050144)
- CAT protein affects the susceptibility to the compound (PMID 11178967)
- CAT protein results in decreased susceptibility to the compound (PMID 10754530)
- [Deferoxamine co-treated with the compound] results in increased expression of CAT mRNA (PMID 35690295)
- Oleanolic Acid inhibits the reaction [the compound results in decreased expression of CAT protein] (PMID 20100471)
- Quercetin inhibits the reaction [the compound results in increased activity of CAT protein] (PMID 16126241)
- [Pioglitazone co-treated with the compound] results in decreased expression of CCL2 mRNA (PMID 20847119)
- [Rosiglitazone co-treated with the compound] results in decreased expression of CCL2 mRNA (PMID 20847119)
- the compound promotes the reaction [PPARG protein binds to CCL2 promoter] (PMID 20847119)
- [Troglitazone co-treated with the compound] results in decreased expression of CCL2 mRNA (PMID 20847119)

Compound: tert-Butylhydroperoxide (MeSH D020122)
